Reaction: NADH + 2,5-diketo-3-deoxygluconate = 2-dehydro-3-deoxy-D-gluconate + NAD(+)
Not balanced or not checked.
Compounds:
- NADH (MNXM10; chebi:57945), C21H27N7O14P2, charge -2, SMILES NC(=O)C1=CN([C@@H]2O[C@H](COP(=O)([O-])OP(=O)([O-])OC[C@H]3O[C@@H](N4C=NC5=C4N=CN=C5N)[C@H](O)[C@@H]3O)[C@@H](O)[C@H]2O)C=CC1
- 2,5-diketo-3-deoxygluconate (MNXM9776; seedM:cpd16121)
- 2-dehydro-3-deoxy-D-gluconate (MNXM440; chebi:57990), C6H9O6, charge -1, SMILES O=C([O-])C(=O)C[C@H](O)[C@H](O)CO
- NAD(+) (MNXM8; chebi:57540), C21H26N7O14P2, charge -1, SMILES NC(=O)C1=CC=C[N+]([C@@H]2O[C@H](COP(=O)([O-])OP(=O)([O-])OC[C@H]3O[C@@H](N4C=NC5=C4N=CN=C5N)[C@H](O)[C@@H]3O)[C@@H](O)[C@H]2O)=C1

The same reaction in each source database:
- ModelSEED: NADH + 2,5-diketo-3-deoxygluconate = NAD + 2-keto-3-deoxygluconate

Names: rbs_26

Source identifiers: ModelSEED rxn11029
MetaNetX MNXR142398
